Pathway figure: Chaperone-mediated autophagy: Molecular mechanisms and physiological relevance
Paper: Chaperone-mediated autophagy: Molecular mechanisms and physiological relevance. Samantha J. Orenstein, et al. Semin Cell Dev Biol. ;21(7):719-726. PMC2914824, F1
Automatic matches of the figure's words to Homo sapiens gene names (unchecked): PTPN5, HSPA8, ERVK-8, ERVK-10, ERVK-9, ERVK-21, ERVK-18, ERVK-25, ERVK-24, ERVK-19

Caption: Top: Steps of CMA: Substrate proteins for CMA bear a targeting motif that, when recognized by a cytosolic chaperone complex (1), delivers them to lysosomes. At the membrane, substrate proteins bind to monomeric forms of LAMP-2A (2) and drive their multimerization into a higher order complex required for substrate translocation (3). Chaperones in the lumenal side of the membrane help stabilize LAMP-2A and mediate substrate translocation. Right after the substrate has crossed the lysosomal membrane, the same chaperone disassembles LAMP-2A from the translocation complex (4), allowing for new cycles of binding and uptake (5). Bottom: CMA Regulation: Levels of LAMP-2A at the lysosomal membrane are regulated in part by de novo synthesis (a), by changes in its regulated degradation in discrete lipid microdomains by cathepsin A (Cath A) (b), and by its insertion/deinsertion from the lysosomal lumen into the membrane (c). Besides the increase in LAMP-2A levels, multimerization of LAMP-2A (that only occurs outside the lipid microdomains) is also required to enhance the activity of this pathway (d).
